Organism: Homo sapiens
Source: UniProt tissue, tissue

Members (14):
- AAMP, CD101, HTR1A, ICOS, IER2, IL12RB2, IL3, IL4R, LAG3, NAV3, NKG7, SH2D2A, TNFRSF10A, TNFRSF13B

Category: Activated T-cells